Membrane Transport Modulators
organism not stated, Comparative Toxicogenomics Database, MeSH D049990

Effects on cell and tissue processes:
- Membrane Transport Modulators results in increased negative regulation of protein homooligomerization (PMID 34401974)
- [Membrane Transport Modulators results in increased negative regulation of protein homooligomerization] which results in decreased activity of VDAC1 protein (PMID 34401974)
